Organism: Homo sapiens
Source: PhosphoSitePlus regulatory sites

Modified sites with a known effect (2):
- T8 phosphorylation: MAESEAEtPSTPGEF | function: protein degradation; molecular association, regulation | protein binding: PIN1 (induced) | PMID 19439498; 20920535
- T11 phosphorylation: SEAETPStPGEFESK | function: protein degradation; molecular association, regulation | protein binding: PIN1 (induced) | PMID 19439498; 20920535

Protein: SULT4A1 (sulfotransferase family 4A member 1)
Protein type: EC 2.8.2.-; Transferase
UniProt: Q9BR01
